Regulated operon: lytF
Organism: Bacillus subtilis 168
Source: DBTBS 4.1

Genes
Genes Synonyms Direction Genome position Function COG ID
lytF yhdD - 1011792..1013258 COG0791M

Operon evidence: Northern blotting (1.5 kb transcript)
Reference: Ohnishi R, et al. (1999), Margot P, et al. (1999)

Promoters

Binding factor Regulation Location Absolute position Binding seq.(cis-element) Experimental evidence
SigD Promoter -42:+12 1013291..1013344 TAAAAAGGCAAAACGATGAGACAAATGTGCCGATATAAAAAAGAAACAGCAAAT Margot P, et al. (1999): DB SDS-PAGE
Ohnishi R, et al. (1999): PE DB NB

Terminator

Terminator sequence Absolute position Position from stop codon Free energy [kcal/mol] Downstream of
AGAAACTGTGCGGCCTTAACGGCTGTACAGTTTTTTATTAGAGCCT
     >>>>>>>>>>     <<<<<<<<<<
1011758..1011782
10..34
-18.5
lytF
